Kluyveromyces_marxianus-GEM: Valine, leucine and isoleucine degradation
Organism: Kluyveromyces marxianus
14 reactions and 4 genes.

1. L-Leucine:2-oxoglutarate aminotransferase (r_0678), EC 2.6.1.6, 2.6.1.42, 2.6.1.67
   2-oxoglutarate + L-leucine <-> 4-methyl-2-oxopentanoate + L-glutamate  (cytoplasm)
   Genes: BAT1

2. L-Valine:2-oxoglutarate aminotransferase (r_0680), EC 2.6.1.6, 2.6.1.42
   2-oxoglutarate + L-valine <-> 3-methyl-2-oxobutanoate + L-glutamate  (cytoplasm)
   Genes: BAT1

3. L-Isoleucine:2-oxoglutarate aminotransferase (r_0682), EC 2.6.1.42
   2-oxoglutarate + L-isoleucine <-> (S)-3-methyl-2-oxopentanoate + L-glutamate  (cytoplasm)
   Genes: BAT1

4. L-Leucine:2-oxoglutarate aminotransferase (r_0679), EC 2.6.1.6, 2.6.1.42, 2.6.1.67
   2-oxoglutarate + L-leucine <-> 4-methyl-2-oxopentanoate + L-glutamate  (mitochondrion)
   Genes: BAT1

5. L-Valine:2-oxoglutarate aminotransferase (r_0681), EC 2.6.1.6, 2.6.1.42
   2-oxoglutarate + L-valine <-> 3-methyl-2-oxobutanoate + L-glutamate  (mitochondrion)
   Genes: BAT1

6. L-Isoleucine:2-oxoglutarate aminotransferase (r_0683), EC 2.6.1.42
   2-oxoglutarate + L-isoleucine <-> (S)-3-methyl-2-oxopentanoate + L-glutamate  (mitochondrion)
   Genes: BAT1

7. 2-methylpropanoyl-CoA:(acceptor) 2,3-oxidoreductase (r_0684), EC 1.3.99.3, 1.3.99.12, 1.3.99.-
   2-methylpropanoyl-CoA + NAD <-> 2-methylprop-2-enoyl-CoA + H+ + NADH  (cytoplasm)
   Genes: ACAD11

8. (S)-3-Hydroxyisobutyryl-CoA hydro-lyase (r_0690), EC 4.2.1.17
   2-methylprop-2-enoyl-CoA + H2O <-> (S)-3-hydroxyisobutyryl-CoA  (cytoplasm)
   Genes: FOX2

9. (S)-2-methylbutanoyl-CoA:acceptor 2,3-oxidoreductase (r_0685), EC 1.3.99.3, 1.3.99.12
   (S)-2-methylbutanoyl-CoA + NAD <-> 2-methylbut-2-enoyl-CoA + H+ + NADH  (cytoplasm)
   Genes: ACAD11

10. (2S,3S)-3-Hydroxy-2-methylbutanoyl-CoA hydro-liase (r_0689), EC 4.2.1.17
   (2S,3S)-3-hydroxy-2-methylbutanoyl-CoA <-> 2-methylbut-2-enoyl-CoA + H2O  (cytoplasm)
   Genes: FOX2

11. 3-Methylbutanoyl-CoA:(acceptor) 2,3-oxidoreductase (r_0686), EC 1.3.99.3, 1.3.99.10
   3-methylbutanoyl-CoA + FAD + H+ <-> 3-methylcrotonyl-CoA + FADH2  (cytoplasm)
   Genes: ACAD11

12. 3-Hydroxyisopentyl-CoA hydro-lyase (r_0687), EC 4.2.1.17
   3-hydroxyisovaleryl-CoA <-> 3-methylcrotonyl-CoA + H2O  (cytoplasm)
   Genes: FOX2

13. (2S,3S)-3-hydroxy-2-methylbutanoyl-CoA:NAD+ oxidoreductase (r_0688), EC 1.1.1.35, 1.1.1.178
   (2S,3S)-3-hydroxy-2-methylbutanoyl-CoA + NAD <-> 2-methylacetoacetyl-CoA + H+ + NADH  (cytoplasm)
   Genes: FOX2 or KLMA_30357

14. 3-Hydroxy-2-methylpropanoate:NAD+ oxidoreductase (r_0691), EC 1.1.1.31, 1.1.1.35
   (S)-3-hydroxyisobutyrate + NAD <-> (S)-methylmalonate semialdehyde + H+ + NADH  (cytoplasm)
   Genes: FOX2 or KLMA_30357